Relations of Homo sapiens CCDC24 in Comparative Toxicogenomics Database, through Pathway Commons

CCDC24 is affected by calcitriol [PMID 21592394]; cisplatin [PMID 27392435]; ethanol [PMID 29432896]; paracetamol [PMID 26690555]; sunitinib [PMID 31533062]; testosterone [PMID 21592394]; tris(2-butoxyethyl) phosphate [PMID 29024780]; tunicamycin [PMID 22378314, 29453283]; urethane [PMID 28818685].